Pathway figure: Recent advances in the biosynthetic pathway and structural modification of gentamicin
Paper: Recent advances in the biosynthetic pathway and structural modification of gentamicin. Xiaotang Chen, et al. Front Microbiol. 2025 Nov 26;16(NA). PMC12689558, F7

Caption: The biosynthetic pathway of gentamicin
